MNXR197648: reaction in the MetaNetX namespace

Reaction: UDP + arabidopsis anthocyanin A3 + H(+) = UDP-alpha-D-glucose + cyanidin 3-O-[2"-O-xylosyl) 6"-O-(p-coumaroyl) glucoside
Mass and charge balanced.
Compounds:
- UDP (MNXM1102128; chebi:58223), C9H11N2O12P2, charge -3, SMILES O=C1C=CN([C@@H]2O[C@H](COP(=O)([O-])OP(=O)([O-])[O-])[C@@H](O)[C@H]2O)C(=O)N1
- arabidopsis anthocyanin A3 (MNXM1368808; seedM:cpd35541), C41H44O22, charge 0, SMILES O=C1C=C2OC(C3=CC=C(O)C(O)=C3)=C(O[C@@H]3O[C@H](COC(=O)/C=C/C4=CC=C(O)C=C4)[C@@H](O)[C@H](O)[C@H]3O[C@@H]3OC[C@@H](O)[C@H](O)[C@H]3O)C=C2C(O[C@@H]2O[C@H](CO)[C@@H](O)[C@H](O)[C@H]2O)=C1
- H(+) (MNXM1; mnx:PROTON), H, charge 1, SMILES [H+]
- UDP-alpha-D-glucose (MNXM1364019; chebi:58885), C15H22N2O17P2, charge -2, SMILES O=C1C=CN([C@@H]2O[C@H](COP(=O)([O-])OP(=O)([O-])O[C@H]3O[C@H](CO)[C@@H](O)[C@H](O)[C@H]3O)[C@@H](O)[C@H]2O)C(=O)N1
- cyanidin 3-O-[2"-O-xylosyl) 6"-O-(p-coumaroyl) glucoside (MNXM1368980; seedM:cpd34263), C35H34O17, charge 0, SMILES O=C(/C=C/C1=CC=C(O)C=C1)OC[C@H]1O[C@@H](OC2=C(C3=CC=C(O)C(O)=C3)OC3=CC(O)=CC(=O)C3=C2)[C@H](O[C@@H]2OC[C@@H](O)[C@H](O)[C@H]2O)[C@@H](O)[C@@H]1O

The same reaction in each source database:
- ModelSEED rxn47241: UDP-glucose + cpd34263 = UDP + arabidopsis anthocyanin A3
